Pathway figure: Glycan-lectin interactions within the breast cancer microenvironment modulate the phenotype of tumour-associated macrophages
Paper: Cracking the Breast Cancer Glyco-Code through Glycan-Lectin Interactions: Targeting Immunosuppressive Macrophages. Nuno Lopes, et al. Int J Mol Sci. 2021 Feb;22(4):1972. PMC7922062, F3
Possible Homo sapiens genes, matched automatically to the figure's text: CD163, CCL24, CXCL5, GAL
Possible Mus musculus genes, matched automatically to the figure's text: Cd163, Ccl24, Cxcl5, Apk, Siglec15, st, Gal

Caption: Glycan-lectin interactions within the breast cancer microenvironment modulate the phenotype of tumour-associated macrophages. The binding of lectins (glycan binding receptors) on macrophages to aberrant glycans exposed at the surface of BC cells induces a protumour phenotype in macrophages, promoting immunosuppressive functions. (a) Few glycan-lectin interactions are currently known, being the most described the interactions between sialylated epitopes of BC cells and sialic acid-binding immunoglobulin-like lectins (SIGLECs). The recognition of ST-enriched MUC1 by SIGLEC-9 activates the MAPK-ERK pathway, increasing the expression of immunosuppressive factors, which induces the protumour phenotype of other infiltrating immune cells. Sialyl T (ST) and sialyl Tn (STn) antigens are recognized by SIGLEC-10, triggering an immunoreceptor tyrosine-based inhibitory motif (ITIM)-mediated signalling which recruits Src homology 2 (SH2)-domain-containing protein tyrosine phosphatase 1 (SHP1) and SHP2 tyrosine phosphatases. These phosphatases inhibit the phosphorylation of myosin, hampering the motility of macrophages membrane and engulfment of tumour cells. SIGLEC-15 has been described to bind STn, inducing a DAP12-mediated cascade that triggers an increased secretion of TGF-β. In another recent study, SIGLEC-15 showed higher binding avidity for other sialylated glycans, not triggering TGF-β secretion, but instead activation of the SYK/MAPK signalling pathway. SIGLEC-15-glycan interactions within TME remains an open question. (b) Terminal GalNAc on tumour cells is recognized by macrophage galactose-like lectin (MGL), upregulating the ERK pathway and the expression of IL-10, via NF-κB. Some studies also report the role of clusterins in TAM modulation. Although much is not understood in this interaction, clusterin-stimulated macrophages were shown to polarize into a proangiogenic, anti-inflammatory phenotype, with increased secretion of VEGF, IL-8 and IL-10. Monosaccharides are represented according to the symbol nomenclature for glycans (SNFG) [,,,,,,,,,,].
